# Pectin
KEGG compound C00714
Also called: Poly(1,4-alpha-D-galacturonide)

[Properties]
  Formula: (C26H36O24)n

[Reactions]
  Pectin + n H2O <=> n Methanol + Pectate (R02362, EC 3.1.1.11)
  n UDP-D-galacturonate <=> n UDP + Pectin (R05191, EC 2.4.1.43)

[Pathways]
  Pentose and glucuronate interconversions (map00040)
  Amino sugar and nucleotide sugar metabolism (map00520)
  Metabolic pathways (map01100)
  Microbial metabolism in diverse environments (map01120)
  Carbohydrate digestion and absorption (map04973)

[Modules]
  Pectin degradation (M00081)

[Comment]
  Same as: D02316 G10591

[Cross-references]
  CAS: 9000-69-5
  PubChem: 3980
  ChEBI: 17309
  J-GLOBAL: J203.740H
